Reaction catalysed:
- a 2'-deoxycytidine in DNA + S-adenosyl-L-methionine = a 5-methyl-2'-deoxycytidine in DNA + S-adenosyl-L-homocysteine + H(+)
Rhea reactions: a 2'-deoxycytidine in DNA + S-adenosyl-L-methionine = a 5-methyl-2'-deoxycytidine in DNA + S-adenosyl-L-homocysteine + H(+) (RHEA:13681)

Swiss-Prot proteins (109 in 61 organisms):
- Acetobacter pasteurianus (Acetobacter turbidans): apaLIM (O52702)
- Aeropyrum pernix (strain ATCC 700893 / DSM 11879 / JCM 9820 / NBRC 100138 / K1): APE_0872.1 (Q9YDP3)
- Aneurinibacillus aneurinilyticus (Bacillus aneurinolyticus): banIM (P19888)
- Arabidopsis thaliana (Mouse-ear cress): CMT1 (O49139), CMT2 (Q94F87), CMT3 (Q94F88), DMT1 (P34881), MET2 (Q9M0S8), MET3 (Q9T0I1), MET4 (O23273), DRM1 (Q9LXE5), DRM2 (Q9M548)
- Avibacterium volantium (Pasteurella volantium): hgaIAM (P25282), hgaIBM (P25283)
- Bacillus paralicheniformis (strain ATCC 9945a / NCIMB 11709 / CD-2): drmMII (P0DW08)
- Bacillus phage SPR (Bacteriophage SPR): P00476
- Bacillus phage SPbeta (Bacillus phage SPBc2) (Bacteriophage SP-beta): mtbP (P09389)
- Bacillus phage phi3T (Bacteriophage phi-3T): mtbP (P68586)
- Bacillus phage rho11s (Bacteriophage rho-11s): P09915
- Bacillus sp. (strain RFL6): bsp6IM (P43420)
- Bacillus subtilis: hsdFM (P17044), hsdRM (P06530)
- Bacillus subtilis (strain 168): mtbP (P68585), ydiO (O34939), ydiP (O34680)
- Bos taurus (Bovine): DNMT1 (Q24K09)
- Brevibacillus brevis (Bacillus brevis): bbvIM (P34905)
- Brevibacterium epidermidis: bepIM (P10283)
- Cellulosimicrobium cellulans (Arthrobacter luteus): aluIM (P31974)
- Dactylococcopsis salina (Myxobaktron salinum): dsaVm (P50185)
- Desulfomicrobium norvegicum (strain DSM 1741 / NCIMB 8310) (Desulfovibrio baculatus (strain Norway 4)) (Desulfovibrio desulfuricans (strain Norway 4)): ddeIM (P05302)
- Dictyostelium discoideum (Social amoeba): dnmA (Q54JH6)
- Escherichia coli: eco29kIM (Q59380), ecoRIIM (P05101), eco47IIM (P50196)
- Escherichia coli (strain K12): dcm (P0AED9)
- Escherichia coli O157:H7: dcm (P0AEE0)
- Frog virus 3 (isolate Goorha) (FV-3): FV3-083R (Q67472)
- Fusobacterium nucleatum: fnuDIM (P34906)
- Gallus gallus (Chicken): DNMT3A (Q4W5Z4), DNMT1 (Q92072)
- Haemophilus aegyptius: haeIIM (O30868), haeIIIM (P20589)
- Haemophilus influenzae (strain ATCC 51907 / DSM 11121 / KW20 / Rd): hindVM (P45000)
- Haemophilus parahaemolyticus: hhaIM (P05102), hphIAM (P50192)
- Haemophilus parainfluenzae: hpaIIM (P15446)
- Herpetosiphon aurantiacus (Herpetosiphon giganteus): hgiBIM (P25262), hgiCIM (P25263), hgiCIIM (P25264), hgiDIM (P24600), hgiDIIM (P25265), hgiEIM (P25266), hgiGIM (P25267)
- Homo sapiens (Human): DNMT3A (Q9Y6K1), DNMT3B (Q9UBC3), DNMT1 (P26358)
- Lactococcus lactis subsp. cremoris (Streptococcus cremoris): scrFIAM (P34877), scrFIBM (P34878)
- Lentzea aerocolonigenes (Lechevalieria aerocolonigenes) (Saccharothrix aerocolonigenes): naeIM (P50188)
- Limnospira platensis (strain NIES-39 / UTEX 3086 / IAM M-135) (Arthrospira platensis): aplIM (D4ZX35)
- Lysinibacillus sphaericus (Bacillus sphaericus): bspRIM (P13906)
- Marchantia polymorpha (Common liverwort) (Marchantia aquatica): CMTA (A0A2R6WSY8), DNMT3B (A0A2R6WFZ0)
- Methanocaldococcus jannaschii (strain ATCC 43067 / DSM 2661 / JAL-1 / JCM 10045 / NBRC 100440) (Methanococcus jannaschii): MJ0563 (Q57983), MJ1200 (Q58600)
- Methanothermobacter thermautotrophicus (Methanobacterium thermoformicicum): mthTIM (P29567)
- Moraxella sp: mspIM (P11408)
- Mus musculus (Mouse): Dnmt3a (O88508), Dnmt3b (O88509), Dnmt3c (P0DOY1), Dnmt1 (P13864)
- Neisseria gonorrhoeae: ngoBIM (Q59603), ngoBVM (Q59605), ngoFVIIM (Q59606), ngoMIVM (P31033), ngoPIIM (P08455)
- Neisseria lactamica: nlaIVM (P50182), nlaXM (P24581)
- Neisseria meningitidis serogroup C: nmeDIMP (Q9RLM4)
- Oceanobacillus iheyensis (strain DSM 14371 / CIP 107618 / JCM 11309 / KCTC 3954 / HTE831): OB3336 (Q8EL95)
- Oryza sativa subsp. japonica (Rice): CMT1 (A0A0P0VUY4), CMT2 (Q5KQL9), CMT3 (C0SQ89), MET1A (Q7Y1I7), MET1B (B1Q3J6), DRM1A (Q2RBJ4), DRM2 (Q10SU5)
- Paracentrotus lividus (Common sea urchin): DNMT (Q27746)
- Paramecium bursaria Chlorella virus IL3A (PBCV-IL3A): CVIJIM (P36216)
- Picosynechococcus sp. (strain ATCC 27264 / PCC 7002 / PR-6) (Agmenellum quadruplicatum): aquIMA (P34882), aquIMB (P34883)
- Psychrobacter sp. (strain TA137): pspPIM (O33481)
- Rattus norvegicus (Rat): Dnmt3a (Q1LZ53), Dnmt1 (Q9Z330)
- Salmonella infantis: sinIM (P09795)
- Shigella sonnei: ssoIIM (P34879)
- Spiroplasma monobiae (strain ATCC 33825 / MQ-1): sssIM (P15840)
- Spodoptera frugiperda (Fall armyworm): TRDMT1 (A0A2H1VE33)
- Staphylococcus aureus: sau3AIM (P16668), sau96IM (P23737)
- Streptomyces achromogenes: sacIM (O31073)
- Thalassovita gelatinovora (Thalassobius gelatinovorus): ageIM (P94147)
- Xanthomonas oryzae pv. oryzae (strain KACC10331 / KXO85): xorIIM (P52311)
- Xenopus laevis (African clawed frog): dnmt1.L (P79922), dnmt1.S (B1WBA5)
- Zea mays (Maize): MET2A (Q9AXT8), ZMET5 (Q9ARI6), DMT105 (Q8LPU5)

This is EC 2.1.1.37, DNA (cytosine-5-)-methyltransferase.
Other names: cytosine 5-methyltransferase; cytosine DNA methylase; cytosine DNA methyltransferase; cytosine-specific DNA methyltransferase; deoxyribonucleate methylase; deoxyribonucleate methyltransferase; deoxyribonucleic (cytosine-5-)-methyltransferase; deoxyribonucleic acid (cytosine-5-)-methyltransferase; deoxyribonucleic acid methylase; deoxyribonucleic acid methyltransferase; deoxyribonucleic acid modification methylase; deoxyribonucleic methylase; DNA 5-cytosine methylase; DNA-cytosine 5-methylase; DNA cytosine C(5) methylase; DNA cytosine methylase; DNA-cytosine methyltransferase; DNA methylase; DNA methyltransferase; DNA transmethylase; methylphosphotriester-DNA methyltransferase; modification methylase; restriction-modification system; site-specific DNA-methyltransferase (cytosine-specific); Type II DNA methylase
Class: Transferases (EC 2.-.-.-) > Transferring one-carbon groups (EC 2.1.-.-) > Methyltransferases (EC 2.1.1.-)
Comments:
- See the REBASE database for a complete list of these enzymes: http://rebase.neb.com/rebase/
- Formerly EC 2.1.1.73.
